Chitin
Mus musculus, Comparative Toxicogenomics Database, MeSH D002686

Interactions in context:
- CHIT1 protein binds to Chitin (PMID 16005164)
